PTH2R (parathyroid hormone 2 receptor)
Signalling relations curated in SPIKE. Organism: Homo sapiens.

Member of: SECRETIN receptors (family)
Interacts with: PHYH (Y2H) [PMID 17145710, 17353931]; CALM3 [PMID 15670850]